MNXR99890: Glycerol-3-phosphate oxidase

Reaction: sn-glycerol 3-phosphate (MNXM66) + O2 (MNXM735438) = H2O2 (MNXM732620) + dihydroxyacetone phosphate (MNXM77)
Mass and charge balanced.
EC numbers: 1.1.3.21 (glycerol-3-phosphate oxidase)

The same reaction in each source database:
- BiGG G3PO (Glycerol-3-phosphate oxidase): Glycerol 3-phosphate + O2 O2 = Dihydroxyacetone phosphate + Hydrogen peroxide
- KEGG R00846 (sn-glycerol-3-phosphate:oxygen 2-oxidoreductase): sn-Glycerol 3-phosphate + Oxygen <=> Glycerone phosphate + Hydrogen peroxide
- MetaCyc GLYCEROL-3-PHOSPHATE-OXIDASE-RXN: dioxygen + sn-glycerol 3-phosphate => glycerone phosphate + hydrogen peroxide
- Rhea 18369: sn-glycerol 3-phosphate + O2 = dihydroxyacetone phosphate + H2O2
- SABIO-RK 1186: O2 + sn-Glycerol 3-phosphate = Glycerone phosphate + H2O2
- ModelSEED rxn00614 (sn-Glycerol-3-phosphate:oxygen 2-oxidoreductase; L-alpha-glycerol-3-phosphate oxidase; L-alpha-glycerophosphate oxidase; R00846; alpha-glycerophosphate oxidase; glycerol phosphate oxidase; glycerol-1-phosphate oxidase; glycerol-3-phosphate oxidase; sn-glycerol-3-phosphate:oxygen 2-oxidoreductase): O2 + Glycerol-3-phosphate = H2O2 + Glycerone-phosphate
- ModelSEED rxn35164 (glycerol-3-phosphate oxidase; L-alpha-glycerol-3-phosphate oxidase; L-alpha-glycerophosphate oxidase; R_G3PO; alpha-glycerophosphate oxidase; glycerol phosphate oxidase; glycerol-1-phosphate oxidase; sn-Glycerol-3-phosphate:oxygen 2-oxidoreductase; sn-glycerol-3-phosphate:oxygen 2-oxidoreductase): H2O2 + Glycerone-phosphate = O2 + Glycerol-3-phosphate
- VMH G3PO: O2 + Glycerol 3-phosphate => Hydrogen peroxide + Dihydroxyacetone phosphate
